Tetrahydrofolate interconversion in Geotalea uraniireducens (strain Rf4) (Geobacter uraniireducens)

Class: One-carbon metabolism

Member: Bifunctional protein FolD, gene folD (Gura_1169), UniProt A5GAM5, EC 1.5.1.5, 3.5.4.9
  (6R)-5,10-methylene-5,6,7,8-tetrahydrofolate + NADP(+) = (6R)-5,10-methenyltetrahydrofolate + NADPH [RHEA:22812]
  (6R)-5,10-methenyltetrahydrofolate + H2O = (6R)-10-formyltetrahydrofolate + H(+) [RHEA:23700]
  Function: Catalyzes the oxidation of 5,10-methylenetetrahydrofolate to 5,10-methenyltetrahydrofolate and then the hydrolysis of 5,10-methenyltetrahydrofolate to 10-formyltetrahydrofolate.
  Evidence for the pathway: by sequence model
Member: Serine hydroxymethyltransferase, gene glyA (Gura_1881), UniProt A5GF66, EC 2.1.2.1
  (6R)-5,10-methylene-5,6,7,8-tetrahydrofolate + glycine + H2O = (6S)-5,6,7,8-tetrahydrofolate + L-serine [RHEA:15481]
  Cofactors: pyridoxal 5'-phosphate
  Location: Cytoplasm
  Evidence for the pathway: by sequence model
